Activation of different ERK1/2 populations
Scaffolding proteins and non-proliferative functions of ERK1/2. Sarah Appel, et al. Commun Integr Biol. 2010 Jul-Aug;3(4):354-356. PMC2928317, F1

Activation of different ERK1/2 populations. ERK1/2 translocation to the cell cortex, where ERK1/2 gets activated via the Raf/Ras/MEK signaling cascade, is initiated by an extracellular signal. We assume that two populations of ERK1/2 molecules exist in a cell. First there is free cytosolic ERK1/2, which translocates upon activation and dimerization into the nucleus to activate proliferation in response to extracellular growth signals. Secondly, there is an ERK1/2 population bound to both calponin and F-actin. Upon a migratory or contractile stimulus, this ERK1/2 population translocates together with its scaffold calponin to the cell cortex where it is activated. Upon activation, monomeric active ERK1/2 molecules move back to actin filaments where they trigger cell migration or other contractile events of the cell. In cells with a pronounced actin cytoskeleton, the latter pathway might be dominant due to attracting more ERK1/2 molecules to the actin filaments and thereby depleting the kinase from the nucleus.

Text mining of the figure suggests these Homo sapiens genes: TF, MAPK3, MAPK1
